EC 1.3.1.77: anthocyanidin reductase [(2R,3R)-flavan-3-ol-forming] (BRENDA) (part 2 of 2)
Reaction: a (2R,3R)-flavan-3-ol + 2 NAD(P)+ = an anthocyanidin with a 3-hydroxy group + 2 NAD(P)H + H+

Function (continued):
- physiological function (overexpression of ANR in banyuls mutants reconstructs the biosynthetic pathway of proanthocyanidins in the seed coat); Vitis bellula [Zhu 2014a]
- physiological function (the anthocyanidin reductase (ANR) pathway is involved in the biosynthesis of proanthocyanidins in upland cotton); Gossypium hirsutum [Zhu 2015]
- physiological function (the enzyme converts anthocyanidins into nonalloylated catechins. The majority of leaf flavan-3-ols in Shuchazao's leaves are produced from the ANR pathway); Camellia sinensis [Zhao 2017a, Zhao 2017b]
- physiological function (the expression of ANR is co-regulated by MYB transcriptional factor, and it is positively correlated); Camellia sinensis [Thirugnanasambantham 2014]
- physiological function (the relationship between the proanthocyanidin biosynthesis and the expression of genes encoding leucoanthocyanidin reductase (LAR, EC 1.17.1.3) and anthocyanidin reductase (ANR) is analyzed in fruit skin of one apple cultivar and three crab apples showing that transcript levels of LAR1 and ANR2 genes are significantly correlated with the contents of catechin and epicatechin, respectively, which suggests their active roles in proanthocyanidin biosynthesis); Malus domestica, Malus asiatica, Malus sikkimensis, Malus prunifolia [Liao 2015]

Expression:
- down-regulated (expression of anthocyanidin reductase is down-regulated in response to drought, abscisic acid and gibberellic acid); Camellia sinensis [Singh 2009]
- down-regulated (the enzyme is strongly repressed in advanced steps of fruit maturation); Diospyros kaki [Gil-Munoz 2020]
- up-regulated (expression of anthocyanidin reductase is up-regulated in response to wounding); Camellia sinensis [Singh 2009]
- up-regulated (gene expression and enzymatic activity are higher in the developping leaves than in the mature leaves and lower than in the tender bud and first leaves); Camellia sinensis [Zhang 2012]
- up-regulated (overexpression of the myeloblastosis (MYB)14 or MYB5 transcription factors induces proanthocyanidin biosynthesis in hairy roots, ANR is highly induced in MYB5 overexpressing hairy roots); Medicago truncatula [Liu 2016]
- up-regulated (salicylic acid incubation leads to an increase in enzyme activity in grape leaves); Vitis vinifera [Liang 2021]

Localisation:
- chloroplast; Fagopyrum tataricum [Kim 2014]
- cytoplasm; Arabidopsis thaliana [Yuan 2007]
- cytosol; Vitis bellula, Fagopyrum tataricum [Zhu 2014a, Kim 2014]

Source tissue:
- ANR2 shows minor expression in all organs; Glycine max [Kovinich 2012]
- analysis of GhANR1 expression in developing fibers of Gossypium hirsutum and transgenic Arabidosis thaliana seedlings, overview. Proanthocyanidin contents in different tissues of Gossypium hirsutum, TLC and HPLC determination, overview; Gossypium hirsutum [Zhu 2015]
- differential ANR expression with respect to seasonal variation and age of tissue, expression pattern, overview. The expression is high during summer season. Tissue-specific variation in content of catechins and its fractions, semi-quantitative RT-PCR expression analysis of ANR; Camellia sinensis [Thirugnanasambantham 2014]
- gene expression of FtLAR during sprout development under dark and light conditions in cvs. T8 and T10, determination of catechin and epicatechin contents in sprouts, the expression pattern of anthocyanidin reductase (ANR) and leucoanthocyanidin reductase (LAR) do not match the accumulation pattern of proanthocyanidins in different organs of the two cultivars Hokkai T8 and Hokkai T10. FtANR expression levels are higher in T8 than T10 under both conditions. Specifically, transcript level in T8 under dark condition is higher than that under light condition, although fluctuation pattern is observed in light condition. FtANR expression is increased from 0 to 3 days-after-sowing for T8 cultivar under dark condition and remained relatively constant on 6, 9, and 12 days-after-sowing. The catechin content is correlated with color pigment. Epicatechin content is affected by light in T8 only, whereas T10 remains unaffected by light. Flowers of T8 and T10 contain the highest levels of epicatechin, whereas the lowest amount of epicatechin is in the seeds at stage 3 in T8; Fagopyrum tataricum [Kim 2014]
- in Medicago truncatula expression of MtANR driven by the 35S promoter results in a decrease of approximately 50% in anthocyanin pigmentation in the red spot compared with that of wild-type plants at the same stage of development; Medicago truncatula [Xie 2006]
- tissue-specific expression of ANR, FeANR is expressed mainly in roots, buds, flowers, and 2nd-stage seeds; Fagopyrum esculentum [Matsui 2016]
- bract; Euphorbia pulcherrima [Pfeiffer 2006]
- bud; Fagopyrum esculentum [Matsui 2016]
- cotyledon; Fagopyrum esculentum [Matsui 2016]
- epidermis; Malus domestica, Malus asiatica, Malus sikkimensis, Malus prunifolia [Liao 2015]
- fiber; Gossypium hirsutum [Zhu 2015]
- flower; Medicago truncatula, Arabidopsis thaliana, Fagopyrum esculentum, Fagopyrum tataricum [Xie 2003, Yuan 2007, Matsui 2016, Kim 2014]
- flower bud; Medicago truncatula [Xie 2003]
- fruit; Persea americana, Fragaria x ananassa, Diospyros kaki, Malus domestica, Malus asiatica, Malus sikkimensis, Malus prunifolia, Mangifera indica [Pfeiffer 2006, Almeida 2007, Griesser 2008, Ikegami 2007, Liao 2015, Tan 2018, Gil-Munoz 2020]
- fruit skin (both ANR1 and ANR2 are expressed in immature and mature fruit skins); Malus domestica [Liao 2015]
- fruit skin (both ANR1 and ANR2 are expressed in immature and mature fruit skins, enzyme expression profile, overview); Malus asiatica, Malus sikkimensis [Liao 2015]
- fruit skin (both ANR1 and ANR2 are expressed in immature and mature fruit skins, enzyme expression profile, overview. Transcript accumulation of ANR2 shows the highest level in fruit skin of the Malus prunifolia cv. Xiongyuehaitang); Malus prunifolia [Liao 2015]
- fruit skin (both ANR1 and ANR2 are expressed in immature and mature fruit skins, transcript accumulation of ANR1 shows the highest level of all tested apple species in fruit skin of Malus domestica cv.Fuji, enzyme expression profile, overview); Malus domestica [Liao 2015]
- hairy root; Medicago truncatula, Fagopyrum tataricum [Liu 2016, Kim 2014]
- leaf; Camellia sinensis, Lotus corniculatus, Malus domestica, Pyrus communis, Coffea arabica, Rosa hybrid cultivar, Hypericum perforatum, Prunus cerasus, Zea mays, Brassica rapa subsp. oleifera, Brassica napus, Brassica rapa, Brassica oleracea, Arabidopsis thaliana, Populus trichocarpa, Fagopyrum esculentum, Betula pendula, Vitis bellula, Gossypium hirsutum, Fagopyrum tataricum, Vitis vinifera [Punyasiri 2004, Paolocci 2007, Pfeiffer 2006, Li 2007, Singh 2009, Auger 2009, Zhang 2012, Pang 2013, Wang 2013, Kumar 2017, Thirugnanasambantham 2014, Matsui 2016, Zhao 2017a, Zhao 2017b, Kosonen 2015, Zhu 2014b, Zhu 2015, Kim 2014, Liang 2021]
- leaf (leaves of transgenic Medicago truncatula constitutively expressing MtANR contain up to three times more proanthocyanidins than those of wild-type plants at the same stage of development); Medicago truncatula [Xie 2006]
- leaf (very weak); Medicago truncatula [Xie 2003]
- needle; Taxus baccata [Pfeiffer 2006]
- petiole; Populus trichocarpa [Wang 2013]
- plantlet; Betula pendula [Kosonen 2015]
- root; Arabidopsis thaliana, Fagopyrum esculentum, Gossypium hirsutum, Fagopyrum tataricum [Yuan 2007, Matsui 2016, Zhu 2015, Kim 2014]
- root (preferentially expressed in roots); Populus trichocarpa [Wang 2013]
- seed; Taxus baccata, Brassica rapa subsp. oleifera, Brassica napus, Brassica rapa, Brassica oleracea, Arabidopsis thaliana, Fagopyrum esculentum, Gossypium hirsutum, Fagopyrum tataricum [Pfeiffer 2006, Auger 2009, Matsui 2016, Zhu 2015, Kim 2014]
- seed (strong expression); Medicago truncatula [Xie 2003]
- seed coat; Medicago truncatula [Liu 2016]
- seed coat (preferrently expressed); Glycine max [Kovinich 2012]
- seedling; Fagopyrum esculentum, Fagopyrum tataricum [Matsui 2016, Kim 2014]
- sprout (grown under light or dark condition); Fagopyrum tataricum [Kim 2014]
- stem; Populus trichocarpa, Gossypium hirsutum, Fagopyrum tataricum [Wang 2013, Zhu 2015, Kim 2014]
- tuber; Solanum tuberosum subsp. andigenum [Valinas 2017]

Variants:
- construction of Tnt1 insertion mutants of gene ANR, two mutants are isolated with Tnt1 insertions in the third and sixth exons, respectively, leading to loss of function of ANR, which gives large reductions in both soluble and insoluble proanthocyanidins in seeds compared to wild-type, low amounts of epicatechin and its 3'-O-glucoside in the anr-1 mutant. The seeds of anr mutants are darkred resulting from redirected metabolic flow from anthocyanidin to anthocyanin. The lar-1/anr-1 double mutant displays the same seed colour as the anr-1 mutant. The anr mutant seeds contain leucocyandin for catechin production, but no substrate for epicatechin production; Medicago truncatula [Liu 2016]
- generation of ANR knockout plants using RNAi, phenotype and growth of ANRi birches, overview; Betula pendula [Kosonen 2015]
- generation of an ANR T-DNA insertion that lack flavan-3-ols and proanthocyanidins; Vitis bellula [Zhu 2014b]
- generation of pyramided transgenic lines overexpressing CsDFR and CsANR is implemented for evaluation purpose in relation to flavan-3-ol accumulation and for analyzing their combinatorial influence on the improvement of overall antioxidant potential, no morphological difference is observed between the CsDFR/CsANR overexpressing transgenic plants generated by reciprocal crosses with each other. No significant changes in growth pattern are observed in pyramided transgenic tobacco lines as compared to control tobacco plants. Both reciprocal crosses do not show significant change in plant height, stem diameter, and number of leaves as compared to control tobacco plants, which are measured at the flowering time, but the pyramided transgenic lines show a higher number of fruits/capsules per plant, increased seed yield per plant, and weight of seed (grams) compared to control tobacco plants. Increased transcript expression of flavan-3-ol/anthocyanin biosynthetic pathway genes in pyramided transgenic tobacco plants occurs. The transcript expression of NtAN2 is upregulated by 106-154% in selected lines as compared to control tobacco plant. Improved antioxidant potential under the influence of CsDFR and CsANR overexpression in pyramided transgenic tobacco plants. Phenotype, overview; Camellia sinensis [Kumar 2017]
- virus-induced gene silencing (VIGS) of GhANR11 in Gossypium hirsutum leads to a significant increase in anthocyanins and a decrease in the proanthocyanidins, (-)-epicatechin, and (-)-catechin in the stems and leaves of VIGS-infected plants. Anthocyanin accumulation in leaves and stems increases in VIGS-infected tissue compared to wild-type, phenotype, overview; Gossypium hirsutum [Zhu 2015]
- N185I/G214A (mutant shows minor reductions in activity. Calculated Km and Vmax values are not given as the enzymes are intensely inhibited by cyanidin concentrations above 0.1 mM); Glycine max [Kovinich 2012]
- V122A/G214A (mutant shows minor reductions in activity. Calculated Km and Vmax values are not given as the enzymes are intensely inhibited by cyanidin concentrations above 0.1 mM); Glycine max [Kovinich 2012]

Subunits:
- three-dimensional structure modeling and analysis, overview; Camellia sinensis [Thirugnanasambantham 2014]
- x * 36304, calculated from amino acid sequence; Mangifera indica [Tan 2018]
- x * 36339, calculated from amino acid sequence; Mangifera indica [Tan 2018]
- x * 36400, about, sequence calculation; Camellia sinensis [Thirugnanasambantham 2014]
- x * 36800, about, sequence calculation; Fagopyrum tataricum [Kim 2014]
- x * 37000, SDS-PAGE; Mangifera indica [Tan 2018]
- x * 56000, SDS-PAGE; Vitis bellula [Zhu 2014a]
- x * 56000, recombinant His-Trx-tagged enzyme, SDS-PAGE; Vitis bellula [Zhu 2014b]

Molecular weight:
- 37000 Da (calculated from cDNA); Camellia sinensis [Pang 2013]
- 39000 Da (SDS-PAGE, recombinant protein); Glycine max [Kovinich 2012]
- 56000 Da (x * 56000, SDS-PAGE); Vitis bellula [Zhu 2014a]

pH optimum:
- 4; Vitis bellula [Zhu 2014a]
- 4 (in citrate buffer); Mangifera indica [Tan 2018]
- 4 (recombinant enzyme); Vitis bellula [Zhu 2014b]
- 4.6 (assay at); Gossypium hirsutum [Zhu 2015]
- 5; Malus domestica [Pfeiffer 2006]
- 5.5 (in 50 mM citrate/phosphate buffer); Medicago truncatula [Xie 2004]
- 6 (in 50 mM MES buffer); Medicago truncatula [Xie 2004]
- 6.5 (assay at); Camellia sinensis [Zhang 2012, Pang 2013]
- 8; Arabidopsis thaliana [Xie 2004]

pH range:
- 3-8 (activity range, profile overview); Vitis bellula [Zhu 2014b]
- 7-8.9 (pH 7.0: about 40% of maximal activity, pH 8.9: about 90% of maximal activity); Arabidopsis thaliana [Xie 2004]

Temperature optimum:
- 40 °C; Vitis bellula [Zhu 2014a]
- 40 °C (recombinant enzyme); Vitis bellula [Zhu 2014b]
- 45 °C; Medicago truncatula, Malus domestica [Xie 2004, Pfeiffer 2006]
- 45 °C (assay at); Glycine max, Camellia sinensis, Gossypium hirsutum [Kovinich 2012, Zhang 2012, Zhu 2015]
- 55 °C; Arabidopsis thaliana [Xie 2004]

Temperature range:
- 30-50 °C (activity profile, overview); Vitis bellula [Zhu 2014b]

pI:
- 5.42 (sequence calculation); Fagopyrum tataricum [Kim 2014]
- 5.5 (calculated from amino acid sequence); Mangifera indica [Tan 2018]
- 5.7 (calculated from amino acid sequence); Mangifera indica [Tan 2018]
- 6.54 (sequence calculation); Camellia sinensis [Thirugnanasambantham 2014]

Cloning:
- constitutive expression of the enzyme under control of the cauliflower mosaic virus 35S promoter in Nicotiana tabacum and Arabidopsis. Tobacco lines expressing the enzyme from Medicago trunculata lose the pink flower pigmentation characteristics of wild-type and empty vector control plants; Medicago truncatula [Xie 2003]
- expressed in Escherichia coli; Lotus corniculatus, Camellia sinensis, Hordeum vulgare, Zea mays, Medicago truncatula [Paolocci 2007, Pang 2013, Jun 2021]
- expressed in Escherichia coli BL21 (DE3) pLysS cells and Arabidopsis thaliana; Mangifera indica [Tan 2018]
- expressed in Escherichia coli BL21(DE3) cells; Populus nigra [Ullah 2017]
- expressed in Escherichia coli strain BL21; Fragaria x ananassa [Almeida 2007]
- expressed in Escherichia coli. Overexpressed in Nicotiana tabacum and Medicago truncatula for functional analysis; Camellia sinensis [Pang 2013]
- expressed in Escherichia coli. To investigate the function of PtrANR1, the open reading frame in sense or antisense orientation is introduced into Populus tomentosa Carr. plants for ectopic expression under the control of the cauliflower mosaic virus 35S promoter, respectively; Populus trichocarpa [Wang 2013]
- expressed in Malus domestica via Agrobacterium tumefaciens-mediated transformation; Zea mays [Li 2007]
- expression in Escherichia coli; Vitis bellula [Zhu 2014a]
- expression in Escherichia coli as a fusion protein with maltose-binding protein; Arabidopsis thaliana, Medicago truncatula [Xie 2004]
- expression in Saccharomyces cerevisiae; Malus domestica [Pfeiffer 2006]
- for expression in Escherichia coli cells; Camellia sinensis [Singh 2009]
- gene ANR, cloned from dormant bud-specific complementary DNA (cDNA) library, DNA and amino acid sequence analysis, sequence comparisons and phylogenetic analysis, semiquantitative RT-PCR expression analysis; Camellia sinensis [Thirugnanasambantham 2014]
- gene anr, DNA and amino acid sequence determination and analysis, sequence comparisons and phylogenetic analysis, cloned from two cultivars, Hokkai T8 and T10, quantitative real-time RT-PCR enzyme expression analysis; Fagopyrum tataricum [Kim 2014]
- gene ANR, DNA and amino acid sequence determination and analysis, sequence comparisons and phylogenetic analysis, recombinant expression of His-Trx-tagged enzyme in Escherichia coli strain BL21(DE3), recombinant expression of GFP-tagged enzyme in Arabidopsis thaliana ban mutant; Vitis bellula [Zhu 2014b]
- gene ANR1, co-overexpression with leucoanthocyanidin reductase (LAR) in Nicotiana tabacum cv. Xanthi by Agrobacterium tumefaciens-mediated transformation, semiquantitative expression analysis; Camellia sinensis [Kumar 2017]
- gene ANR1, quantitative real-time PCR enzyme expression analysis; Malus domestica [Liao 2015]
- gene ANR2, co-overexpression with leucoanthocyanidin reductase (LAR) in Nicotiana tabacum cv. Xanthi by Agrobacterium tumefaciens-mediated transformation, semiquantitative expression analysis; Camellia sinensis [Kumar 2017]
- gene ANR2, quantitative real-time PCR enzyme expression analysis; Malus domestica [Liao 2015]
- gene ANRa, cloned from leaves, recombinant expression of His-tagged ANRa, recombinant overexpression in Nicotiana tabacum leaves leading to the formation of proanthocyanidins in flowers and the reduction of anthocyanins; Camellia sinensis [Zhao 2017b]
- gene ANRb, cloned from leaves, recombinant expression of His-tagged ANRa, recombinant overexpression in Nicotiana tabacum leaves leading to the formation of proanthocyanidins in flowers and the reduction of anthocyanins; Camellia sinensis [Zhao 2017a]
- gene BAN, DNA and amino acid sequence determination and analysis, sequence comparisons and genetic mapping, phylogenetic tree, overview; Brassica rapa subsp. oleifera, Brassica napus, Brassica rapa, Brassica oleracea, Arabidopsis thaliana [Auger 2009]
- gene BAN, overexpression of the enzyme in Medicago truncatula hairy roots. Recombinant enzyme ANR does not generate epicatechin from epicatechin-cysteine conjugate in hairy roots; Medicago truncatula [Liu 2016]
- gene BpANR, sequence comparisons, quantitative RT-PCR expression analysis; Betula pendula [Kosonen 2015]
- gene FeANR, cloned from leaves, DNA and amino acid sequence determination and analysis, phylogenetic analysis; Fagopyrum esculentum [Matsui 2016]
- gene GhANR1, cloned from developing fibers, DNA and amino acid sequence determination and analysis, ectopic expression of GhANR11 in the Arabidopsis thaliana ban mutant, via transformation by Agrobacterium tumefaciens strain EHA 105, allows for the reconstruction of the ANR pathway and proanthocyanidin biosynthesis in the seed coat, recombinant expression of His-Trx-tagged enzyme in Escherichia coli strain BL21(DE3); Gossypium hirsutum [Zhu 2015]
- genes ANR1 and ANR2, quantitative real-time PCR enzyme expression analysis; Malus asiatica, Malus sikkimensis, Malus prunifolia [Liao 2015]
- genetic transformation of Arabidopsis thaliana with the Arabidopsis TT2 MYB transcription factor results in ectopic expression of the BANYULS gene, encoding anthocyanidin reductase, AHA10 encoding a P-type proton-pump and TT12 encoding a transporter involved in proanthocyanidin biosynthesis. When coupled with constitutive expression of PAP1, a positive regulator of anthocyanin biosynthesis, TT2 expression in Arabidopsis leads to the accumulation of proanthocyanidins, but only in a subset of cells in which the BANYULS promoter is naturally expressed. Ectopic expression of the maize Lc MYC transcription factor weakly induces AHA10 but does not induce BANYULS, TT12 or accumulation of proanthocyanidins; Arabidopsis thaliana [Sharma 2005]
- overexpression of gene ANR under control of the CaMV35S promoter via Agrobacterium tumefaciens strain EHA105 transformation, real-time quantitative PCR expression analysis, a number of genes encoding stress-responsivefunctional proteins are upregulated in the RrANR-overexpressing tobacco lines, phenotype, detailed overview. Rosa rugosa anthocyanidin reductase overexpression in Nicotiana tabacum enhances tobacco tolerance to abiotic stress through increased reactive oxygen species scavenging and modulation of abscisic acid signaling; Rosa rugosa [Luo 2016]
- recombinantly expressed in Escherichia coli; Glycine max [Kovinich 2012]

Purification:
- amylose resin column chromatography; Hordeum vulgare, Zea mays, Medicago truncatula [Jun 2021]
- Ni-NTA column chromatography; Mangifera indica [Tan 2018]
- recombinant His-Trx-tagged enzyme from Escherichia coli strain BL21(DE3) by nickel affinity chromatography; Vitis bellula, Gossypium hirsutum [Zhu 2014b, Zhu 2015]

Application:
- molecular biology (a method for the analysis of ANR activity using the detection of coenzyme is established); Camellia sinensis [Zhang 2012]

Names used:
- ANR; Arabidopsis thaliana, Medicago truncatula, Camellia sinensis, Lotus corniculatus, Gossypium hirsutum, Fragaria x ananassa, Diospyros kaki, Zea mays, Malus domestica, Malus asiatica, Malus sikkimensis, Malus prunifolia, Betula pendula, Rosa rugosa, Vitis bellula, Fagopyrum tataricum, Solanum tuberosum subsp. andigenum, Hordeum vulgare, Vitis vinifera [Xie 2004, Punyasiri 2004, Paolocci 2007, Xiao 2007, Almeida 2007, Griesser 2008, Ikegami 2007, Li 2007, Zhang 2012, Kumar 2017, Thirugnanasambantham 2014, Liao 2015, Zhao 2017a, Zhao 2017b, Liu 2016, Kosonen 2015, Luo 2016, Zhu 2014b, Zhu 2015, Kim 2014, Valinas 2017, Jun 2021, Liang 2021, Gil-Munoz 2020]
- ANR1; Glycine max, Camellia sinensis, Malus domestica, Malus asiatica, Malus sikkimensis, Malus prunifolia [Kovinich 2012, Kumar 2017, Liao 2015]
- ANR1 (isoform); Populus nigra [Ullah 2017]
- ANR1-2; Mangifera indica [Tan 2018]
- ANR1-3; Mangifera indica [Tan 2018]
- ANR2; Glycine max, Camellia sinensis, Malus asiatica, Malus sikkimensis, Malus prunifolia [Kovinich 2012, Kumar 2017, Liao 2015]
- ANR2 (isoform); Populus nigra [Ullah 2017]
- ANR2a; Malus domestica [Liao 2015]
- ANRa; Camellia sinensis [Zhao 2017b, Wang 2020]
- ANRb; Camellia sinensis [Zhao 2017a]
- anthocyanidin reductase; Camellia sinensis, Populus trichocarpa, Fagopyrum esculentum, Rosa rugosa, Vitis bellula, Gossypium hirsutum, Fagopyrum tataricum [Singh 2009, Zhang 2012, Wang 2013, Kumar 2013, Kumar 2017, Thirugnanasambantham 2014, Matsui 2016, Luo 2016, Zhu 2014b, Zhu 2015, Kim 2014]
- anthocyanidin reductase 1; Camellia sinensis [Kumar 2017]
- anthocyanidin reductase 2; Camellia sinensis [Kumar 2017]
- AtANR; Medicago truncatula, Arabidopsis thaliana [Xie 2003, Xie 2004]
- BAN; Arabidopsis thaliana, Medicago truncatula [Yuan 2007, Liu 2016]
- BANYULS; Arabidopsis thaliana [Yuan 2007]
- BEN1; Arabidopsis thaliana [Yuan 2007]
- BpANR; Betula pendula [Kosonen 2015]
- CsANR; Camellia sinensis [Kumar 2013, Kumar 2017]
- CsANR1 (enzymes possess epimerase activity); Camellia sinensis [Pang 2013]
- CsANR2 (enzymes possess epimerase activity); Camellia sinensis [Pang 2013]
- CssANRa; Camellia sinensis [Zhao 2017b]
- CssANRb; Camellia sinensis [Zhao 2017a]
- dihydroflavonol 4-reductase-like protein; Arabidopsis thaliana [Yuan 2007]
- FeANR; Fagopyrum esculentum [Matsui 2016]
- GhANR1; Gossypium hirsutum [Zhu 2015]
- MdLAR1; Malus domestica [Liao 2015]
- MtANR; Medicago truncatula [Xie 2003, Xie 2004, Xie 2006]
- PtrANR1; Populus trichocarpa [Wang 2013]
- RrANR; Rosa rugosa [Luo 2016]
- VbANR; Vitis bellula [Zhu 2014b]

References:
[Xie 2003] Xie, D.Y.; Sharma, S.B.; Paiva, N.L.; Ferreira, D.; Dixon, R.A. Role of anthocyanidin reductase, encoded by BANYULS in plant flavonoid biosynthesis (2003), Science, 299, 396-399.
[Xie 2004] Xie, D.Y.; Sharma, S.B.; Dixon, R.A. Anthocyanidin reductases from Medicago truncatula and Arabidopsis thaliana (2004), Arch. Biochem. Biophys., 422, 91-102.
[Punyasiri 2004] Punyasiri, P.A.; Abeysinghe, I.S.; Kumar, V.; Treutter, D.; Duy, D.; Gosch, C.; Martens, S.; Forkmann, G.; Fischer, T.C. Flavonoid biosynthesis in the tea plant Camellia sinensis: properties of enzymes of the prominent epicatechin and catechin pathways (2004), Arch. Biochem. Biophys., 431, 22-30.
[Sharma 2005] Sharma, S.B.; Dixon, R.A. Metabolic engineering of proanthocyanidins by ectopic expression of transcription factors in Arabidopsis thaliana (2005), Plant J., 44, 62-75.
[Xie 2006] Xie, D.Y.; Sharma, S.B.; Wright, E.; Wang, Z.Y.; Dixon, R.A. Metabolic engineering of proanthocyanidins through co-expression of anthocyanidin reductase and the PAP1 MYB transcription factor (2006), Plant J., 45, 895-907.
[Paolocci 2007] Paolocci, F.; Robbins, M.P.; Madeo, L.; Arcioni, S.; Martens, S.; Damiani, F. Ectopic expression of a basic helix-loop-helix gene transactivates parallel pathways of proanthocyanidin biosynthesis. structure, expression analysis, and genetic control of leucoanthocyanidin 4-reductase and anthocyanidin reductase genes in Lotus corniculatus (2007), Plant Physiol., 143, 504-516.
[Pfeiffer 2006] Pfeiffer, J.; Kuehnel, C.; Brandt, J.; Duy, D.; Punyasiri, P.A.; Forkmann, G.; Fischer, T.C. Biosynthesis of flavan 3-ols by leucoanthocyanidin 4-reductases and anthocyanidin reductases in leaves of grape (Vitis vinifera L.), apple (Malus x domestica Borkh.) and other crops (2006), Plant Physiol. Biochem., 44, 323-334.
[Xiao 2007] Xiao, Y.H.; Zhang, Z.S.; Yin, M.H.; Luo, M.; Li, X.B.; Hou, L.; Pei, Y. Cotton flavonoid structural genes related to the pigmentation in brown fibers (2007), Biochem. Biophys. Res. Commun., 358, 73-78.
[Almeida 2007] Almeida, J.R.; DAmico, E.; Preuss, A.; Carbone, F.; de Vos, C.H.; Deiml, B.; Mourgues, F.; Perrotta, G.; Fischer, T.C.; Bovy, A.G.; Martens, S.; Rosati, C. Characterization of major enzymes and genes involved in flavonoid and proanthocyanidin biosynthesis during fruit development in strawberry (Fragaria x ananassa) (2007), Arch. Biochem. Biophys., 465, 61-71.
[Yuan 2007] Yuan, T.; Fujioka, S.; Takatsuto, S.; Matsumoto, S.; Gou, X.; He, K.; Russell, S.D.; Li, J. BEN1, a gene encoding a dihydroflavonol 4-reductase (DFR)-like protein, regulates the levels of brassinosteroids in Arabidopsis thaliana (2007), Plant J., 51, 220-233.
[Griesser 2008] Griesser, M.; Hoffmann, T.; Bellido, M.L.; Rosati, C.; Fink, B.; Kurtzer, R.; Aharoni, A.; Munoz-Blanco, J.; Schwab, W. Redirection of flavonoid biosynthesis through the down-regulation of an anthocyanidin glucosyltransferase in ripening strawberry fruit (2008), Plant Physiol., 146, 1528-1539.
[Ikegami 2007] Ikegami, A.; Eguchi, S.; Kitajima, A.; Inoue, K.; Yonemori, K. Identification of genes involved in proanthocyanidin biosynthesis of persimmon (Diospyros kaki) fruit (2007), Plant Sci., 172, 1037-1047.
[Li 2007] Li, H.; Flachowsky, H.; Fischer, T.C.; Hanke, M.V.; Forkmann, G.; Treutter, D.; Schwab, W.; Hoffmann, T.; Szankowski, I. Maize Lc transcription factor enhances biosynthesis of anthocyanins, distinct proanthocyanidins and phenylpropanoids in apple (Malus domestica Borkh.) (2007), Planta, 226, 1243-1254.
[Singh 2009] Singh, K.; Rani, A.; Paul, A.; Dutt, S.; Joshi, R.; Gulati, A.; Ahuja, P.S.; Kumar, S. Differential display mediated cloning of anthocyanidin reductase gene from tea (Camellia sinensis) and its relationship with the concentration of epicatechins (2009), Tree Physiol., 29, 837-846.
[Auger 2009] Auger, B.; Baron, C.; Lucas, M.O.; Vautrin, S.; Berges, H.; Chalhoub, B.; Fautrel, A.; Renard, M.; Nesi, N. Brassica orthologs from BANYULS belong to a small multigene family, which is involved in procyanidin accumulation in the seed (2009), Planta, 230, 1167-1183.
[Kovinich 2012] Kovinich, N.; Saleem, A.; Arnason, J.T.; Miki, B. Identification of two anthocyanidin reductase genes and three red-brown soybean accessions with reduced anthocyanidin reductase 1 mRNA, activity, and seed coat proanthocyanidin amounts (2012), J. Agric. Food Chem., 60, 574-584.
[Zhang 2012] Zhang, X.; Liu, Y.; Gao, K.; Zhao, L.; Liu, L.; Wang, Y.; Sun, M.; Gao, L.; Xia, T. Characterisation of anthocyanidin reductase from Shuchazao green tea (2012), J. Sci. Food Agric., 92, 1533-1539.
[Pang 2013] Pang, Y.; Abeysinghe, I.S.; He, J.; He, X.; Huhman, D.; Mewan, K.M.; Sumner, L.W.; Yun, J.; Dixon, R.A. Functional characterization of proanthocyanidin pathway enzymes from tea and their application for metabolic engineering (2013), Plant Physiol., 161, 1103-1116.
[Wang 2013] Wang, L.; Jiang, Y.; Yuan, L.; Lu, W.; Yang, L.; Karim, A.; Luo, K. Isolation and characterization of cDNAs encoding leucoanthocyanidin reductase and anthocyanidin reductase from Populus trichocarpa (2013), PLoS ONE, 8, e64664.
[Kumar 2013] Kumar, V.; Nadda, G.; Kumar, S.; Yadav, S. Transgenic Tobacco overexpressing tea cDNA encoding dihydroflavonol 4-reductase and anthocyanidin reductase induces early flowering and provides biotic stress tolerance (2013), PLoS ONE, 8, e65535.
[Zhu 2014a] Zhu, Y.; Peng, Q.; Li, K.; Xie, D. Molecular cloning and functional characterization of the anthocyanidin reductase gene from Vitis bellula (2014), Planta, 240, 381-398.
[Kumar 2017] Kumar, V.; Yadav, S.K. Pyramiding of tea dihydroflavonol reductase and anthocyanidin reductase increases flavan-3-ols and improves protective ability under stress conditions in tobacco (2017), 3 Biotech, 7, 177 .
[Thirugnanasambantham 2014] Thirugnanasambantham, K.; Muralidaran, S.; Mandal, A.K. Molecular cloning, computational and expression analysis of anthocyanidin reductase in tea (Camellia sinensis) (2014), Appl. Biochem. Biotechnol., 174, 130-145 .
[Liao 2015] Liao, L.; Vimolmangkang, S.; Wei, G.; Zhou, H.; Korban, S.S.; Han, Y. Molecular characterization of genes encoding leucoanthocyanidin reductase involved in proanthocyanidin biosynthesis in apple (2015), Front. Plant Sci., 6, 243 .
[Matsui 2016] Matsui, K.; Hisano, T.; Yasui, Y.; Mori, M.; Walker, A.R.; Morishita, T.; Katsu, K. Isolation and characterization of genes encoding leucoanthocyanidin reductase (FeLAR) and anthocyanidin reductase (FeANR) in buckwheat (Fagopyrum esculentum) (2016), J. Plant Physiol., 205, 41-47 .
[Zhao 2017a] Zhao, L.; Jiang, X.L.; Qian, Y.M.; Wang, P.Q.; Xie, D.Y.; Gao, L.P.; Xia, T. Metabolic characterization of the anthocyanidin reductase pathway involved in the biosynthesis of flavan-3-ols in elite Shuchazao tea (Camellia sinensis) cultivar in the Field (2017), Molecules, 22, 2241 .
[Zhao 2017b] Zhao, L.; Jiang, X.L.; Qian, Y.M.; Wang, P.Q.; Xie, D.Y.; Gao, L.P.; Xia, T. Metabolic characterization of the anthocyanidin reductase pathway involved in the biosynthesis of flavan-3-ols in elite Shuchazao tea (Camellia sinensis) cultivar in the Field (2017), Molecules, 22, E2241 .
[Liu 2016] Liu, C.; Wang, X.; Shulaev, V.; Dixon, R.A. A role for leucoanthocyanidin reductase in the extension of proanthocyanidins (2016), Nat. Plants, 2, 16182 .
[Kosonen 2015] Kosonen, M.; Laennenpaeae, M.; Ratilainen, M.; Kontunen-Soppela, S.; Julkunen-Tiitto, R. Decreased anthocyanidin reductase expression strongly decreases silver birch (Betula pendula) growth and alters accumulation of phenolics (2015), Physiol. Plant., 155, 384-399 .
[Luo 2016] Luo, P.; Shen, Y.; Jin, S.; Huang, S.; Cheng, X.; Wang, Z.; Li, P.; Zhao, J.; Bao, M.; Ning, G. Overexpression of Rosa rugosa anthocyanidin reductase enhances tobacco tolerance to abiotic stress through increased ROS scavenging and modulation of ABA signaling (2016), Plant Sci., 245, 35-49 .
[Zhu 2014b] Zhu, Y.; Peng, Q.Z.; Li, K.G.; Xie, D.Y. Molecular cloning and functional characterization of the anthocyanidin reductase gene from Vitis bellula (2014), Planta, 240, 381-398 .
[Zhu 2015] Zhu, Y.; Wang, H.; Peng, Q.; Tang, Y.; Xia, G.; Wu, J.; Xie, D.Y. Functional characterization of an anthocyanidin reductase gene from the fibers of upland cotton (Gossypium hirsutum) (2015), Planta, 241, 1075-1089 .
[Kim 2014] Kim, Y.B.; Thwe, A.A.; Kim, Y.; Li, X.; Cho, J.W.; Park, P.B.; Valan Arasu, M.; Abdullah Al-Dhabi, N.; Kim, S.J.; Suzuki, T.; Hyun Jho, K.; Park, S.U. Transcripts of anthocyanidin reductase and leucoanthocyanidin reductase and measurement of catechin and epicatechin in tartary buckwheat (2014), ScientificWorldJournal, 2014, 726567 .
[Valinas 2017] Valinas, M.A.; Lanteri, M.L.; Ten Have, A.; Andreu, A.B. Chlorogenic acid, anthocyanin and flavan-3-ol biosynthesis in flesh and skin of Andean potato tubers (Solanum tuberosum subsp. andigena) (2017), Food Chem., 229, 837-846 .
[Tan 2018] Tan, L.; Wang, M.; Kang, Y.; Azeem, F.; Zhou, Z.; Tuo, D.; Maria Preciado Rojo, L.; Khan, I.A.; Pan, Z. Biochemical and functional characterization of anthocyanidin reductase (ANR) from Mangifera indica L. (2018), Molecules, 23, 2876 .
[Wang 2020] Wang, P.; Liu, Y.; Zhang, L.; Wang, W.; Hou, H.; Zhao, Y.; Jiang, X.; Yu, J.; Tan, H.; Wang, Y.; Xie, D.Y.; Gao, L.; Xia, T. Functional demonstration of plant flavonoid carbocations proposed to be involved in the biosynthesis of proanthocyanidins (2020), Plant J., 101, 18-36 .
[Ullah 2017] Ullah, C.; Unsicker, S.; Fellenberg, C.; Constabel, C.; Schmidt, A.; Gershenzon, J.; Hammerbacher, A. Flavan-3-ols are an effective chemical defense against rust infection (2017), Plant Physiol., 175, 1560-1578 .
[Jun 2021] Jun, J.H.; Lu, N.; Docampo-Palacios, M.; Wang, X.; Dixon, R.A. Dual activity of anthocyanidin reductase supports the dominant plant proanthocyanidin extension unit pathway (2021), Sci. Adv., 7, eabg4682 .
[Liang 2021] Liang, C.; Yang, B.; Wei, Y.; Zhang, P.; Wen, P. SA incubation induced accumulation of flavan-3-ols through activated VvANR expression in grape leaves (2021), Sci. Hortic., 287, 110269 .
[Gil-Munoz 2020] Gil-Munoz, F.; Sanchez-Navarro, J.A.; Besada, C.; Salvador, A.; Badenes, M.L.; Naval, M.D.M.; Rios, G. MBW complexes impinge on anthocyanidin reductase gene regulation for proanthocyanidin biosynthesis in persimmon fruit (2020), Sci. Rep., 10, 3543 .